Subunit: CRY2
Organism: Homo sapiens

Complexes listed under this subunit:
1. HT_DM_Cluster297: CRY1, CRY2, D2HGDH [Compleat; PMID 22036573]
2. CRY2-PER2 complex: PER2, CRY2 [ComplexPortal; PMID 23887727, 14755292]
3. Cry2-Per1 complex: PER1, CRY2 [ComplexPortal; PMID 23887727, 14755292]
4. Cry2-Per3 complex: PER3, CRY2 [ComplexPortal, hu.MAP; PMID 23887727, 14755292]